EC 1.3.1.78: arogenate dehydrogenase (NADP+) (BRENDA)
Reaction: L-arogenate + NADP+ = L-tyrosine + NADPH + CO2
Class: Oxidoreductases > Acting on the CH-CH group of donors > With NAD+ or NADP+ as acceptor
Synonyms: ADH1, ADH2, arogenate dehydrogenase, arogenate dehydrogenase isoform 1, arogenate dehydrogenase isoform 2, cyclohexadienyl dehydrogenase, TyrAa, TyrAAT, TyrAAT1, TyrAsy
KEGG pathways: Biosynthesis of secondary metabolites; Phenylalanine, tyrosine and tryptophan biosynthesis
MetaCyc pathways: L-tyrosine biosynthesis II; L-tyrosine biosynthesis III
BRENDA pathways: tyrosine metabolism

Protein in Arabidopsis thaliana: studied in [Rippert 2002a, Rippert 2002b, Rippert 2009]; TYRAAT1 (Q944B6), TYRAAT2 (Q9LMR3) [Schenck 2015, de Oliveira 2019]
Natural substrates and products in Arabidopsis thaliana: L-arogenate + NAD+ -> L-tyrosine + NADH + CO2 [Rippert 2002a]; L-arogenate + NADP+ -> L-tyrosine + NADPH + CO2 [Schenck 2015]
Substrates and products in Arabidopsis thaliana: L-arogenate + NAD(P)+ -> L-tyrosine + NAD(P)H + CO2 [Rippert 2002a]; prephenate + NAD(P)+ -> ? (not prephenate) [Rippert 2002a]; L-arogenate + NADP+ -> L-tyrosine + NADPH + CO2 (rapid equilibrium random mechanism in which two dead-end complexes, enzyme-NADPH-arogenate and enzyme-NADP+-tyrosine are formed) [Rippert 2002b]; TyrAAT1 is four times more efficient in catalyzing arogenate dehydrogenase reaction than TyrAAT2. TyrAAT2 presents a weak prephenate dehydrogenase activity whereas Tyr-AAT1 does not [Rippert 2002b]; prephenate + NADP+ -> 3-(4-hydroxyphenyl)-2-oxopropanoate + CO2 + NADPH [Rippert 2002b]
Cofactors in Arabidopsis thaliana: NAD+ [Rippert 2002a]; NADP+ [Rippert 2002a, Rippert 2002b, Schenck 2015]; NADPH [Rippert 2002b]
Inhibitors (-) in Arabidopsis thaliana: L-tyrosine [Rippert 2002a, Rippert 2002b]; AMP [Rippert 2002b]; cis-aconitate [Rippert 2002b]; NADPH [Rippert 2002b]; prephenate [Rippert 2002b]; L-tyrosine (strong inhibition; strong inhibition) [Schenck 2015]
Ki in Arabidopsis thaliana: 0.008 mM for L-tyrosine (recombinant from plasmid TyrA-ATlM36) [Rippert 2002a]; 0.012 mM for L-tyrosine (recombinant from plasmid TyrA-AT2) [Rippert 2002a]; 0.014 mM for L-tyrosine (recombinant from plasmid TyrA-ATcM36) [Rippert 2002a]; 0.0075 mM for L-tyrosine (pH 7.5, 25°C, with 0.05 mM NADP+ as fixed substrate and arogenate as varied substrate, TyrAAT2) [Rippert 2002b]; 0.0081 mM for L-tyrosine (pH 7.5, 25°C, with 0.05 mM NADP+ as fixed substrate and arogenate as varied substrate, TyrAAT1) [Rippert 2002b]; 0.0142 mM for L-tyrosine (pH 7.5, 25°C, with 0.07 mM arogenate as fixed substrate and NADP+ as varied substrate, TyrAAT1) [Rippert 2002b]; 0.0166 mM for L-tyrosine (pH 7.5, 25°C, with 0.07 mM arogenate as fixed substrate and NADP+ as varied substrate, TyrAAT2) [Rippert 2002b]; 0.0539 mM for NADPH (pH 7.5, 25°C, with 0.02 mM NADP+ as fixed substrate and arogenate as varied substrate, TyrAAT1) [Rippert 2002b]; 0.0588 mM for NADPH (pH 7.5, 25°C, with 0.2 mM arogenate as fixed substrate and NADP+ as varied substrate, TyrAAT1) [Rippert 2002b]; 2.4 mM for prephenate (pH 7.5, 25°C, with 0.1 mM NADP+ as fixed substrate and arogenate as varied substrate, TyrAAT2) [Rippert 2002b]; 4.2 mM for prephenate (pH 7.5, 25°C, with 0.1 mM NADP+ as fixed substrate and arogenate as varied substrate, TyrAAT1) [Rippert 2002b]; 5.8 mM for cis-aconitate (pH 7.5, 25°C, with 0.1 mM NADP+ as fixed substrate and arogenate as varied substrate, TyrAAT2) [Rippert 2002b]; 17.8 mM for AMP (pH 7.5, 25°C, with 0.05 mM NADP+ as fixed substrate and arogenate as varied substrate, TyrAAT2) [Rippert 2002b]; 20.2 mM for prephenate (pH 7.5, 25°C, with 0.07 mM arogenate as fixed substrate and NADP+ as varied substrate, TyrAAT1) [Rippert 2002b]; 22.5 mM for prephenate (pH 7.5, 25°C, with 0.07 mM arogenate as fixed substrate and NADP+ as varied substrate, TyrAAT2) [Rippert 2002b]; 25.3 mM for cis-aconitate (pH 7.5, 25°C, with 0.2 mM arogenate as fixed substrate and NADP+ as varied substrate, TyrAAT2) [Rippert 2002b]; 25.9 mM for AMP (pH 7.5, 25°C, with 0.05 mM NADP+ as fixed substrate and arogenate as varied substrate, TyrAAT1) [Rippert 2002b]; 27.7 mM for cis-aconitate (pH 7.5, 25°C, with 0.1 mM NADP+ as fixed substrate and arogenate as varied substrate, TyrAAT1) [Rippert 2002b]; 42.9 mM for cis-aconitate (pH 7.5, 25°C, with 0.2 mM arogenate as fixed substrate and NADP+ as varied substrate, TyrAAT1) [Rippert 2002b]; 73.9 mM for AMP (pH 7.5, 25°C, with 0.2 mM arogenate as fixed substrate and NADP+ as varied substrate, TyrAAT2) [Rippert 2002b]
Ki in Arabidopsis thaliana: 115 mM for AMP (pH 7.5, 25°C, with 0.2 mM arogenate as fixed substrate and NADP+ as varied substrate, TyrAAT1) [Rippert 2002b]
KM in Arabidopsis thaliana: 0.02 mM for NADP+ (recombinant from plasmid TyrA-AT2) [Rippert 2002a]; 0.04 mM for NADP+ (recombinant from plasmid TyrA-ATcM36) [Rippert 2002a]; 0.045 mM for L-arogenate (recombinant from plasmids TyrA-AT2 and TyrA-ATlM36) [Rippert 2002a]; 0.07 mM for L-arogenate (recombinant from plasmid TyrA-ATcM36) [Rippert 2002a]; 0.075 mM for NADP+ (recombinant from plasmid TyrA-ATlM36) [Rippert 2002a]; 0.0102 mM for NADP+ (pH 7.5, 25°C, TyrAAT1) [Rippert 2002b]; 0.0147 mM for NADP+ (pH 7.5, 25°C, TyrAAT2) [Rippert 2002b]; 0.0526 mM for arogenate (pH 7.5, 25°C, TyrAAT1) [Rippert 2002b]; 0.0842 mM for L-arogenate (pH 7.5, 25°C, TyrAAT2) [Rippert 2002b]; 17 mM for prephenate [Rippert 2002b]
kcat in Arabidopsis thaliana: 3.4 s-1 for prephenate [Rippert 2002b]; 37.3 s-1 for L-arogenate (pH 7.5, 25°C, TyrAAT2) [Rippert 2002b]; 84.2 s-1 for arogenate (pH 7.5, 25°C, TyrAAT1) [Rippert 2002b]
Specific activity in Arabidopsis thaliana: 73 µmol/min/mg [Rippert 2002b]; 142 µmol/min/mg [Rippert 2002b]
Function in Arabidopsis thaliana: evolution (prephenate dehydrogenases (TyrAps, also known as PDHs) from two legumes, Glycine max (soybean) and Medicago truncatula, are phylogenetically distinct from canonical plant ADH enzymes, prefer prephenate to arogenate substrate, localize outside of the plastids and are not inhibited by L-Tyr. Diversification of primary metabolic Tyr pathway via an alternative cytosolic PDH pathway in plants, phylogenetic and biochemical differentiation of ADHs and PDHs) [Schenck 2015]; metabolism (in plants, L-Tyr is synthesized in the plastids via the arogenate dehydrogenase pathway, in which prephenate is first converted to arogenate by prephenate aminotransferase, EC 2.6.1.7, and then to L-Tyr by enzyme ADH) [Schenck 2015]; malfunction (TyrA1 suppression reduces seed yield due to impaired anther dehiscence) [de Oliveira 2019]; malfunction (TyrA2 knockout leads to slow growth with reticulate leaves. TyrA2 deficiency alters the levels of multiple amino acids but not of tyrosine) [de Oliveira 2019]; metabolism (most plants synthesize tyrosine by TyrA arogenate dehydrogenases. TyrA1 and TyrA2 have distinct and overlapping functions in flower and leaf development, respectively. The imbalance of tyrosine, caused by altered TyrA activity and regulation, impacts growth and development of Arabidopsis) [de Oliveira 2019]
Localisation in Arabidopsis thaliana: no detection in the cytosol [Rippert 2009]; plastid (the two Arabidopsis arogenate dehydrogenase proteins and the six arogenate dehydratase proteins are all targeted within the plastid) [Rippert 2009]; chloroplast [Schenck 2015]
Source tissue in Arabidopsis thaliana: cell culture [Rippert 2009]; leaf [Rippert 2009, Schenck 2015]
Subunits in Arabidopsis thaliana: monomer (1 * 66000, recombinant TyrAAT1, SDS-PAGE) [Rippert 2002b]; oligomer (recombinant TyrAAT2) [Rippert 2002b]
Molecular weight in Arabidopsis thaliana: 66000 Da (1 * 66000, recombinant TyrAAT1, SDS-PAGE) [Rippert 2002b]; 67000 Da (recombinant TyrAAT1, gel filtration) [Rippert 2002b]; 600000 Da (above, recombinant TyrAAT2) [Rippert 2002b]
Temperature optimum in Arabidopsis thaliana: 25 °C (assay at) [Rippert 2002a]
Cloning in Arabidopsis thaliana: tyrA gene, overexpression in Escherichia coli, 3 different plasmids TyrA-ATcM36, TyrA-ATlM36, TyrA-AT2 [Rippert 2002a]; TyrAAT1 overproduced in Escherichia coli [Rippert 2002b]; TyrAAT2 overproduced in Escherichia coli [Rippert 2002b]; gene ADH1, phylogenetic analysis [Schenck 2015]; gene ADH2, phylogenetic analysis [Schenck 2015]
Purification in Arabidopsis thaliana: TyrAAT1 [Rippert 2002b]; TyrAAT2 [Rippert 2002b]
Names used in Arabidopsis thaliana: cyclohexadienyl dehydrogenase [Rippert 2002a]; arogenate dehydrogenase isoform 1 [Rippert 2002b]; arogenate dehydrogenase isoform 2 [Rippert 2002b]; TyrAAT [Rippert 2002b]; TyrAAT1 [Rippert 2002b]; ADH1 [Schenck 2015]; ADH2 [Schenck 2015]; arogenate dehydrogenase [Schenck 2015]; TyrAa [Schenck 2015]; TyrA arogenate dehydrogenase [de Oliveira 2019]; TyrA1 [de Oliveira 2019]; TyrA2 [de Oliveira 2019]

Protein in Synechocystis sp.: studied in [Bonner 2004, Legrand 2006]
Natural substrates and products in Synechocystis sp.: L-arogenate + NADP+ -> L-tyrosine + NADPH + CO2 (enzyme of the arogenate pathway) [Bonner 2004]
Substrates and products in Synechocystis sp.: L-arogenate + NADP+ -> L-tyrosine + NADPH + CO2 (specific for, no activity with prephenate and NAD+) [Bonner 2004]; no activity with prephenate and NAD+ [Bonner 2004]; L-arogenate + NADP+ -> L-tyrosine + NADPH + CO2 [Legrand 2006]
Cofactors in Synechocystis sp.: NADP+ (no activity with NAD+) [Bonner 2004]; NADP+ no activity with NAD+ [Legrand 2006]
Inhibitors (-) in Synechocystis sp.: almost completely insensitive to feedback inhibition by tyrosine. Phenylalanine and tryptophan show no effect at concentrations of up to 1 mM [Legrand 2006]
Specific activity in Synechocystis sp.: 0.0145 µmol/min/mg [Bonner 2004]
Subunits in Synechocystis sp.: dimer 2 * 32000, SDS-PAGE [Legrand 2006]
Molecular weight in Synechocystis sp.: 32000 2 * 32000, SDS-PAGE [Legrand 2006]; 70000 gel filtration [Legrand 2006]
Crystal structure in Synechocystis sp.: sitting drop method, structure of TyrAsy in complex with NADP+ is refined to 1.6 A. The asymmetric unit contains two TyrAsy homodimers, with each monomer consisting of a nucleotide binding N-terminal domain and a particularly unique alpha-helical C-terminal dimerization domain [Legrand 2006]
Purification in Synechocystis sp.: recombinant enzyme expressed in Escherichia coli [Legrand 2006]
Names used in Synechocystis sp.: TyrAa [Bonner 2004]; TyrAsy [Legrand 2006]
KM (mM) in Synechocystis sp.: 0.009 NADP+ [Legrand 2006]; 0.093 L-arogenate [Legrand 2006]
Specific activity (µmol/min/mg) in Synechocystis sp.: 88.1 [Legrand 2006]
pH Optimum in Synechocystis sp.: 7.5 [Legrand 2006]
pH Range in Synechocystis sp.: 6.5 8.5 enzyme activity dropps below pH 6.5 and above pH 8.5 [Legrand 2006]

Protein in Synechocystis sp. PCC 6803: tyrA (P73906) [Bonner 2004]
Reaction and mechanism in Synechocystis sp. PCC 6803: L-arogenate + NADP+ = L-tyrosine + NADPH + CO2 + H+ (mechanism is probably steady-state random order) [Bonner 2004]
Natural substrates and products in Synechocystis sp. PCC 6803: L-arogenate + NADP+ -> L-tyrosine + NADPH + CO2 (enzyme of the arogenate pathway) [Bonner 2004]
Substrates and products in Synechocystis sp. PCC 6803: L-arogenate + NADP+ -> L-tyrosine + NADPH + CO2 (specific for, no activity with prephenate and NAD+) [Bonner 2004]; no activity with prephenate and NAD+ [Bonner 2004]
Cofactors in Synechocystis sp. PCC 6803: NADP+ (no activity with NAD+) [Bonner 2004]
Inhibitors (-) in Synechocystis sp. PCC 6803: 2',5'-ADP [Bonner 2004]; L-Tyr [Bonner 2004]
Ki in Synechocystis sp. PCC 6803: 0.078 mM for L-Tyr (pH 8.6, 25°C, versus NADP+) [Bonner 2004]; 0.089 mM for L-Tyr (pH 8.6, 25°C, versus L-arogenate) [Bonner 2004]
KM in Synechocystis sp. PCC 6803: 0.038 mM for NADP+ (pH 8.6, 25°C) [Bonner 2004]; 0.331 mM for L-arogenate (pH 8.6, 25°C) [Bonner 2004]
Specific activity in Synechocystis sp. PCC 6803: 220 µmol/min/mg [Bonner 2004]
Subunits in Synechocystis sp. PCC 6803: dimer [Bonner 2004]
pH optimum in Synechocystis sp. PCC 6803: 8.3-8.8 [Bonner 2004]
Temperature optimum in Synechocystis sp. PCC 6803: 28-30 °C [Bonner 2004]
Temperature range in Synechocystis sp. PCC 6803: 28-42 °C (28-30°C: optimum, 42°C: 50% of maximal activity) [Bonner 2004]
Stability in Synechocystis sp. PCC 6803: full activity is retained in repeated freeze-thaw cycles, when concentrations of 0.01 mg of protein per ml or more are maintained [Bonner 2004]
Storage in Synechocystis sp. PCC 6803: purified enzyme is less stable during storage at 4°C than when maintained frozen at -20°C or at -70°C [Bonner 2004]
Cloning in Synechocystis sp. PCC 6803: expression in Escherichia coli [Bonner 2004]
Names used in Synechocystis sp. PCC 6803: TyrAa [Bonner 2004]

Protein in Nicotiana sylvestris: wood tobacco [Bonner 1987, Gaines 1982]; studied in [Bonner 1995]
Natural substrates and products in Nicotiana sylvestris: L-arogenate + NAD+ -> L-tyrosine + NADH + CO2 [Bonner 1987, Bonner 1995]; L-arogenate + NAD+ -> L-tyrosine + NADH + CO2 (exclusive metabolic route to tyrosine) [Gaines 1982]; L-arogenate + NAD+ -> L-tyrosine + NADH + CO2 (i.e. 3-(1-carboxy-4-hydroxycyclohexa-2,5-dien-1-yl)-L-alanine, final biosynthetic step to tyrosine) [Gaines 1982]
Substrates and products in Nicotiana sylvestris: L-arogenate + NAD(P)+ -> L-tyrosine + NAD(P)H + CO2 [Bonner 1987, Gaines 1982, Bonner 1995]; prephenate + NAD(P)+ -> ? [Bonner 1987]
Cofactors in Nicotiana sylvestris: NADP+ [Bonner 1987, Gaines 1982, Bonner 1995]; NAD+ (not) [Gaines 1982, Bonner 1995]
Inhibitors (-) in Nicotiana sylvestris: D-tyrosine [Bonner 1987, Gaines 1982]; L-tyrosine [Bonner 1987, Gaines 1982, Bonner 1995]; m-Fluoro-DL-tyrosine [Bonner 1987, Gaines 1982]; N-Acetyl-DL-tyrosine [Bonner 1987, Gaines 1982]
KM in Nicotiana sylvestris: 0.0001 mM for L-arogenate [Bonner 1987]; 0.0087 mM for NADP+ [Gaines 1982]; 0.1 mM for L-arogenate [Gaines 1982]
Specific activity in Nicotiana sylvestris: 0.0011 µmol/min/mg [Bonner 1995]

Protein in Sorghum bicolor: studied in [Bonner 1987, Connelly 1986]
Natural substrates and products in Sorghum bicolor: L-arogenate + NAD+ -> L-tyrosine + NADH + CO2 [Bonner 1987]; L-arogenate + NAD+ -> L-tyrosine + NADH + CO2 (important enzyme in regulation of tyrosine biosynthesis) [Connelly 1986]; L-arogenate + NAD+ -> L-tyrosine + NADH + CO2 (i.e. 3-(1-carboxy-4-hydroxycyclohexa-2,5-dien-1-yl)-L-alanine, final biosynthetic step to tyrosine) [Connelly 1986]
Substrates and products in Sorghum bicolor: L-arogenate + NAD(P)+ -> L-tyrosine + NAD(P)H + CO2 [Bonner 1987, Connelly 1986]
Cofactors in Sorghum bicolor: NADP+ [Bonner 1987, Connelly 1986]; NAD+ (not) [Connelly 1986]
Inhibitors (-) in Sorghum bicolor: L-tyrosine [Bonner 1987, Connelly 1986]; prephenate (no inhibition) [Connelly 1986]
Ki in Sorghum bicolor: 0.06 mM for L-tyrosine [Connelly 1986]
KM in Sorghum bicolor: 0.011 mM for NADP+ [Connelly 1986]; 0.34 mM for L-arogenate [Connelly 1986]
Specific activity in Sorghum bicolor: 0.43 µmol/min/mg [Connelly 1986]
Source tissue in Sorghum bicolor: seedling [Connelly 1986]
Purification in Sorghum bicolor: partial [Connelly 1986]

Protein in [Brevibacterium] flavum: studied in [Fazel 1979, Bonner 1987]
Natural substrates and products in [Brevibacterium] flavum: L-arogenate + NAD+ -> L-tyrosine + NADH + CO2 [Fazel 1979, Bonner 1987]
Substrates and products in [Brevibacterium] flavum: L-arogenate + NAD(P)+ -> L-tyrosine + NAD(P)H + CO2 [Fazel 1979, Bonner 1987]
Cofactors in [Brevibacterium] flavum: NAD+ [Fazel 1979, Bonner 1987]; NADP+ [Fazel 1979, Bonner 1987]
Inhibitors (-) in [Brevibacterium] flavum: L-tyrosine (no inhibition) [Fazel 1979]; p-hydroxymercuribenzoate [Fazel 1979, Bonner 1987]
Variants in [Brevibacterium] flavum: mutant pheA5 and double-mutant pheA5 shkA1 by mutagenesis and growth selection, reduced activity [Fazel 1979]
Molecular weight in [Brevibacterium] flavum: 158000 Da (gel filtration) [Fazel 1979]
pH optimum in [Brevibacterium] flavum: 7.8 [Fazel 1979]
Temperature optimum in [Brevibacterium] flavum: 33 °C [Fazel 1979]
Purification in [Brevibacterium] flavum: partial [Fazel 1979]

Protein in Acinetobacter calcoaceticus: ATCC 23055 and ATCC 14987 [Byng 1985]
Natural substrates and products in Acinetobacter calcoaceticus: L-arogenate + NAD+ -> L-tyrosine + NADH + CO2 [Byng 1985]
Substrates and products in Acinetobacter calcoaceticus: L-arogenate + NAD(P)+ -> L-tyrosine + NAD(P)H + CO2 [Byng 1985]
Cofactors in Acinetobacter calcoaceticus: NADP+ [Byng 1985]
Inhibitors (-) in Acinetobacter calcoaceticus: L-tyrosine (competitive inhibition) [Byng 1985]
Ki in Acinetobacter calcoaceticus: 0.009 mM for L-tyrosine (ATCC 23055, competitive inhibition) [Byng 1985]
KM in Acinetobacter calcoaceticus: 0.005 mM for NADP+ (ATCC 23055) [Byng 1985]; 0.313 mM for L-arogenate (ATCC 23055) [Byng 1985]
Specific activity in Acinetobacter calcoaceticus: 0.0039 µmol/min/mg (ATCC 23055) [Byng 1985]; 0.0043 µmol/min/mg (ATCC 14987) [Byng 1985]
Molecular weight in Acinetobacter calcoaceticus: 210000 Da (ATCC 23055, gel filtration) [Byng 1985]
Purification in Acinetobacter calcoaceticus: ATCC 23055, partial [Byng 1985]

Protein in Chlorella sorokiniana: studied in [Bonner 1995, Bonner 2004]
Natural substrates and products in Chlorella sorokiniana: L-arogenate + NAD+ -> L-tyrosine + NADH + CO2 [Bonner 1995]; L-arogenate + NADP+ -> L-tyrosine + NADPH + CO2 (enzyme of the arogenate pathway) [Bonner 2004]
Substrates and products in Chlorella sorokiniana: L-arogenate + NAD(P)+ -> L-tyrosine + NAD(P)H + CO2 [Bonner 1995]; L-arogenate + NADP+ -> L-tyrosine + NADPH + CO2 (specific for, no activity with prephenate and NAD+) [Bonner 2004]; no activity with prephenate and NAD+ [Bonner 2004]
Cofactors in Chlorella sorokiniana: NAD+ (not) [Bonner 1995]; NADP+ [Bonner 1995]; NADP+ (no activity with NAD+) [Bonner 2004]
Inhibitors (-) in Chlorella sorokiniana: L-tyrosine [Bonner 1995]
Specific activity in Chlorella sorokiniana: 0.0024 µmol/min/mg [Bonner 2004]
Names used in Chlorella sorokiniana: TyrAa [Bonner 2004]

Protein in Corynebacterium ammoniagenes: studied in [Fazel 1979]
Natural substrates and products in Corynebacterium ammoniagenes: L-arogenate + NAD+ -> L-tyrosine + NADH + CO2 [Fazel 1979]
Substrates and products in Corynebacterium ammoniagenes: L-arogenate + NAD(P)+ -> L-tyrosine + NAD(P)H + CO2 [Fazel 1979]
Cofactors in Corynebacterium ammoniagenes: NAD+ [Fazel 1979]; NADP+ [Fazel 1979]
Inhibitors (-) in Corynebacterium ammoniagenes: L-tyrosine (no inhibition) [Fazel 1979]; p-hydroxymercuribenzoate [Fazel 1979]
Molecular weight in Corynebacterium ammoniagenes: 68000 Da (gel filtration) [Fazel 1979]
pH optimum in Corynebacterium ammoniagenes: 7.8 [Fazel 1979]
Temperature optimum in Corynebacterium ammoniagenes: 33 °C [Fazel 1979]
Purification in Corynebacterium ammoniagenes: partial [Fazel 1979]

Protein in Corynebacterium glutamicum: studied in [Fazel 1979, Bonner 1987]
Natural substrates and products in Corynebacterium glutamicum: L-arogenate + NAD+ -> L-tyrosine + NADH + CO2 [Fazel 1979, Bonner 1987]
Substrates and products in Corynebacterium glutamicum: L-arogenate + NAD(P)+ -> L-tyrosine + NAD(P)H + CO2 [Fazel 1979, Bonner 1987]
Cofactors in Corynebacterium glutamicum: NAD+ [Fazel 1979, Bonner 1987]; NADP+ [Fazel 1979, Bonner 1987]
Inhibitors (-) in Corynebacterium glutamicum: L-tyrosine (no inhibition) [Fazel 1979]; p-hydroxymercuribenzoate [Fazel 1979, Bonner 1987]
Molecular weight in Corynebacterium glutamicum: 158000 Da (gel filtration) [Fazel 1979]
pH optimum in Corynebacterium glutamicum: 7.8 [Fazel 1979]
Temperature optimum in Corynebacterium glutamicum: 33 °C [Fazel 1979]
Purification in Corynebacterium glutamicum: partial [Fazel 1979]

Protein in Vigna radiata: NADP-dependent prephenate and pretyrosine dehydrogenase copurified, multifunctional protein ? [Rubin 1979, Bonner 1987]
Natural substrates and products in Vigna radiata: L-arogenate + NAD+ -> L-tyrosine + NADH + CO2 [Rubin 1979, Bonner 1987]
Substrates and products in Vigna radiata: L-arogenate + NAD(P)+ -> L-tyrosine + NAD(P)H + CO2 [Rubin 1979, Bonner 1987]; prephenate + NAD(P)+ -> ? [Rubin 1979, Bonner 1987]
Cofactors in Vigna radiata: NADP+ [Rubin 1979, Bonner 1987]
Inhibitors (-) in Vigna radiata: L-tyrosine (no inhibition) [Rubin 1979]; p-hydroxymercuribenzoate [Bonner 1987]
Molecular weight in Vigna radiata: 52000 Da (gel filtration) [Rubin 1979]
Purification in Vigna radiata: partial, NADP-dependent prephenate and pretyrosine dehydrogenase copurified, probably multifunctional protein [Rubin 1979]

Protein in Sphingomonas paucimobilis: studied in [Keller 1982]
Natural substrates and products in Sphingomonas paucimobilis: L-arogenate + NAD+ -> L-tyrosine + NADH + CO2 [Keller 1982]
Substrates and products in Sphingomonas paucimobilis: L-arogenate + NAD(P)+ -> L-tyrosine + NAD(P)H + CO2 [Keller 1982]
Cofactors in Sphingomonas paucimobilis: NAD+ [Keller 1982]; NADP+ [Keller 1982]
Inhibitors (-) in Sphingomonas paucimobilis: L-phenylalanine (slight inhibition) [Keller 1982]; L-tyrosine (no inhibition) [Keller 1982]
Temperature optimum in Sphingomonas paucimobilis: 30 °C (assay at) [Keller 1982]

Protein in Pseudomonas sp.: CBS3 [Keller 1983]
Natural substrates and products in Pseudomonas sp.: L-arogenate + NAD+ -> L-tyrosine + NADH + CO2 [Keller 1983]
Substrates and products in Pseudomonas sp.: L-arogenate + NAD(P)+ -> L-tyrosine + NAD(P)H + CO2 [Keller 1983]
Cofactors in Pseudomonas sp.: NAD+ [Keller 1983]; NADP+ [Keller 1983]
Inhibitors (-) in Pseudomonas sp.: L-tyrosine [Keller 1983]
Temperature optimum in Pseudomonas sp.: 30 °C (assay at) [Keller 1983]

Protein in Anabaena sp.: ATCC 29151 [Bonner 2004]
Natural substrates and products in Anabaena sp.: L-arogenate + NADP+ -> L-tyrosine + NADPH + CO2 (enzyme of the arogenate pathway) [Bonner 2004]
Substrates and products in Anabaena sp.: L-arogenate + NADP+ -> L-tyrosine + NADPH + CO2 (specific for, no activity with prephenate and NAD+) [Bonner 2004]; no activity with prephenate and NAD+ [Bonner 2004]
Cofactors in Anabaena sp.: NADP+ (no activity with NAD+) [Bonner 2004]
Specific activity in Anabaena sp.: 0.0078 µmol/min/mg [Bonner 2004]
Names used in Anabaena sp.: TyrAa [Bonner 2004]

Protein in Fischerella sp.: ATCC 29539 [Bonner 2004]
Natural substrates and products in Fischerella sp.: L-arogenate + NADP+ -> L-tyrosine + NADPH + CO2 (enzyme of the arogenate pathway) [Bonner 2004]
Substrates and products in Fischerella sp.: L-arogenate + NADP+ -> L-tyrosine + NADPH + CO2 (specific for, no activity with prephenate and NAD+) [Bonner 2004]; no activity with prephenate and NAD+ [Bonner 2004]
Cofactors in Fischerella sp.: NADP+ (no activity with NAD+) [Bonner 2004]
Specific activity in Fischerella sp.: 0.0109 µmol/min/mg [Bonner 2004]
Names used in Fischerella sp.: TyrAa [Bonner 2004]

Protein in Porphyridium purpureum: studied in [Bonner 2004]
Natural substrates and products in Porphyridium purpureum: L-arogenate + NADP+ -> L-tyrosine + NADPH + CO2 (enzyme of the arogenate pathway) [Bonner 2004]
Substrates and products in Porphyridium purpureum: L-arogenate + NADP+ -> L-tyrosine + NADPH + CO2 (specific for, no activity with prephenate and NAD+) [Bonner 2004]; no activity with prephenate and NAD+ [Bonner 2004]
Cofactors in Porphyridium purpureum: NADP+ (no activity with NAD+) [Bonner 2004]
Specific activity in Porphyridium purpureum: 0.0097 µmol/min/mg [Bonner 2004]
Names used in Porphyridium purpureum: TyrAa [Bonner 2004]

Protein in Prochlorothrix hollandica: studied in [Bonner 2004]
Natural substrates and products in Prochlorothrix hollandica: L-arogenate + NADP+ -> L-tyrosine + NADPH + CO2 (enzyme of the arogenate pathway) [Bonner 2004]
Substrates and products in Prochlorothrix hollandica: L-arogenate + NADP+ -> L-tyrosine + NADPH + CO2 (specific for, no activity with prephenate and NAD+) [Bonner 2004]; no activity with prephenate and NAD+ [Bonner 2004]
Cofactors in Prochlorothrix hollandica: NADP+ (no activity with NAD+) [Bonner 2004]
Specific activity in Prochlorothrix hollandica: 0.0024 µmol/min/mg [Bonner 2004]
Names used in Prochlorothrix hollandica: TyrAa [Bonner 2004]

Protein in Synechococcus elongatus PCC 6301: studied in [Bonner 2004]
Natural substrates and products in Synechococcus elongatus PCC 6301: L-arogenate + NADP+ -> L-tyrosine + NADPH + CO2 (enzyme of the arogenate pathway) [Bonner 2004]
Substrates and products in Synechococcus elongatus PCC 6301: L-arogenate + NADP+ -> L-tyrosine + NADPH + CO2 (specific for, no activity with prephenate and NAD+) [Bonner 2004]; no activity with prephenate and NAD+ [Bonner 2004]
Cofactors in Synechococcus elongatus PCC 6301: NADP+ (no activity with NAD+) [Bonner 2004]
Specific activity in Synechococcus elongatus PCC 6301: 0.0115 µmol/min/mg [Bonner 2004]
Names used in Synechococcus elongatus PCC 6301: TyrAa [Bonner 2004]

Protein in Euglena gracilis: studied in [Bonner 1987]
Natural substrates and products in Euglena gracilis: L-arogenate + NAD+ -> L-tyrosine + NADH + CO2 [Bonner 1987]
Substrates and products in Euglena gracilis: L-arogenate + NAD(P)+ -> L-tyrosine + NAD(P)H + CO2 [Bonner 1987]
Cofactors in Euglena gracilis: NADP+ [Bonner 1987]
Inhibitors (-) in Euglena gracilis: L-tyrosine [Bonner 1987]
KM in Euglena gracilis: 0.0002 mM for L-arogenate [Bonner 1987]

Protein in Zea mays: corn [Bonner 1987]
Natural substrates and products in Zea mays: L-arogenate + NAD+ -> L-tyrosine + NADH + CO2 [Bonner 1987]
Substrates and products in Zea mays: L-arogenate + NAD(P)+ -> L-tyrosine + NAD(P)H + CO2 [Bonner 1987]
Cofactors in Zea mays: NAD+ [Bonner 1987]
Inhibitors (-) in Zea mays: L-tyrosine [Bonner 1987]
KM in Zea mays: 0.003 mM for L-arogenate [Bonner 1987]

Protein in Acinetobacter lwoffii: ATCC 15309 [Byng 1985]
Natural substrates and products in Acinetobacter lwoffii: L-arogenate + NAD+ -> L-tyrosine + NADH + CO2 [Byng 1985]
Substrates and products in Acinetobacter lwoffii: L-arogenate + NAD(P)+ -> L-tyrosine + NAD(P)H + CO2 [Byng 1985]
Specific activity in Acinetobacter lwoffii: 0.0063 µmol/min/mg [Byng 1985]

Protein in Acinetobacter sp.: studied in [Byng 1985]
Natural substrates and products in Acinetobacter sp.: L-arogenate + NAD+ -> L-tyrosine + NADH + CO2 [Byng 1985]
Substrates and products in Acinetobacter sp.: L-arogenate + NAD(P)+ -> L-tyrosine + NAD(P)H + CO2 [Byng 1985]
Specific activity in Acinetobacter sp.: 0.0021 µmol/min/mg [Byng 1985]

Protein in Phenylobacterium immobile / Streptomyces phaeochromogenes: studied in [Bonner 1987]
Natural substrates and products in Phenylobacterium immobile / Streptomyces phaeochromogenes: L-arogenate + NAD+ -> L-tyrosine + NADH + CO2 [Bonner 1987]
Substrates and products in Phenylobacterium immobile / Streptomyces phaeochromogenes: L-arogenate + NAD(P)+ -> L-tyrosine + NAD(P)H + CO2 [Bonner 1987]
Cofactors in Phenylobacterium immobile / Streptomyces phaeochromogenes: NAD+ [Bonner 1987]

Protein in Synechocystis sp. PCC 6902: studied in [Bonner 2004]
Natural substrates and products in Synechocystis sp. PCC 6902: L-arogenate + NADP+ -> L-tyrosine + NADPH + CO2 (enzyme of the arogenate pathway) [Bonner 2004]
Substrates and products in Synechocystis sp. PCC 6902: L-arogenate + NADP+ -> L-tyrosine + NADPH + CO2 (specific for, no activity with prephenate and NAD+) [Bonner 2004]; no activity with prephenate and NAD+ [Bonner 2004]

Protein in Acinetobacter sp. C1W: studied in [Byng 1985]
Natural substrates and products in Acinetobacter sp. C1W: L-arogenate + NAD+ -> L-tyrosine + NADH + CO2 [Byng 1985]
Substrates and products in Acinetobacter sp. C1W: L-arogenate + NAD(P)+ -> L-tyrosine + NAD(P)H + CO2 [Byng 1985]

Protein in Pseudomonas sp. CBS3: CBS3 [Keller 1983]
Natural substrates and products in Pseudomonas sp. CBS3: L-arogenate + NAD+ -> L-tyrosine + NADH + CO2 [Keller 1983]
Substrates and products in Pseudomonas sp. CBS3: L-arogenate + NAD(P)+ -> L-tyrosine + NAD(P)H + CO2 [Keller 1983]

References:
[Fazel 1979] Fazel, A.M.; Jensen, R.A. Obligatory biosynthesis of L-tyrosine via the pretyrosine branchlet in coryneform bacteria (1979), J. Bacteriol., 138, 805-815.
[Rubin 1979] Rubin, J.L.; Jensen, R.A. Enzymology of L-tyrosine biosynthesis in mung bean (Vigna radiata [L.] Wilczek) (1979), Plant Physiol., 64, 727-734.
[Byng 1985] Byng, G.S.; Berry, A.; Jensen, R.A. Evolutionary implications of features of aromatic amino acid biosynthesis in the genus Acinetobacter (1985), Arch. Microbiol., 143, 122-129.
[Bonner 1987] Bonner, C.; Jensen, R. Arogenate dehydrogenase (1987), Methods Enzymol., 142, 488-494.
[Connelly 1986] Connelly, J.A.; Conn, E.E. Tyrosine biosynthesis in Sorghum bicolor: isolation and regulatory properties of arogenate dehydrogenase (1986), Z. Naturforsch. C, 41, 69-78.
[Keller 1983] Keller, B.; Keller, E.; Klages, U.; Lingens, F. Aromatic amino acid biosynthesis in a 4-chlorobenzoic acid degrading Pseudomonas species; phenylalanine and tyrosine synthesis via arogenate (1983), Syst. Appl. Microbiol., 4, 27-33.
[Gaines 1982] Gaines, C.G.; Byng, G.S.; Whitaker, R.J.; Jensen, R.A. L-tyrosine regulation and biosynthesis via arogenate dehydrogenase in suspension-cultured cells of Nicotiana silvestris Speg. et Comes (1982), Planta, 156, 233-240.
[Keller 1982] Keller, B.; Keller, E.; Sussmuth, R.; Lingens, F. Arogenate (pretyrosine) as an obligatory precursor of L-tyrosine biosynthesis in Flavobacterium devorans (1982), FEMS Microbiol. Lett., 13, 3-4.
[Rippert 2002a] Rippert, P.; Matringe, M. Molecular and biochemical characterization of an Arabidopsis thaliana arogenate dehydrogenase with two highly similar and active protein domains (2002), Plant Mol. Biol., 48, 361-368.
[Bonner 1995] Bonner, C.A.; Fischer, R.S.; Schmidt, R.R.; Miller, P.W.; Jensen, R.A. Distinctive enzymes of aromatic amino acid biosynthesis that are highly conserved in land plants are also present in the chlorophyte alga Chlorella sorokiniana (1995), Plant Cell Physiol., 36, 1013-1022.
[Bonner 2004] Bonner, C.A.; Jensen, R.A.; Gander, J.E.; Keyhani, N.O. A core catalytic domain of the TyrA protein family: arogenate dehydrogenase from Synechocystis (2004), Biochem. J., 382, 279-291.
[Rippert 2002b] Rippert, P.; Matringe, M. Purification and kinetic analysis of the two recombinant arogenate dehydrogenase isoforms of Arabidopsis thaliana (2002), Eur. J. Biochem., 269, 4753-4761.
[Legrand 2006] Legrand, P.; Dumas, R.; Seux, M.; Rippert, P.; Ravelli, R.; Ferrer, J.L.; Matringe, M. Biochemical characterization and crystal structure of Synechocystis arogenate dehydrogenase provide insights into catalytic reaction (2006), Structure, 14, 767-776.
[Rippert 2009] Rippert, P.; Puyaubert, J.; Grisollet, D.; Derrier, L.; Matringe, M. Tyrosine and phenylalanine are synthesized within the plastids in Arabidopsis (2009), Plant Physiol., 149, 1251-1260.
[Schenck 2015] Schenck, C.A.; Chen, S.; Siehl, D.L.; Maeda, H.A. Non-plastidic, tyrosine-insensitive prephenate dehydrogenases from legumes (2015), Nat. Chem. Biol., 11, 52-57 .
[de Oliveira 2019] de Oliveira, M.V.V.; Jin, X.; Chen, X.; Griffith, D.; Batchu, S.; Maeda, H.A. Imbalance of tyrosine by modulating TyrA arogenate dehydrogenases impacts growth and development of Arabidopsis thaliana (2019), Plant J., 97, 901-922 .